Receptor: Rxrb+Crabp2
Organism: Mus musculus

Ligands in cell-cell communication lists:
1. RA (made or released through Aldh1a1+Aldh1a7): listed by CellChatDB v2; RA signalling; non-protein signaling
2. RA (made or released through Aldh1a2): listed by CellChatDB v2; RA signalling; non-protein signaling
3. RA (made or released through Aldh1a3): listed by CellChatDB v2; RA signalling; non-protein signaling